Organism: Leptospira borgpetersenii serovar Hardjo-bovis (strain L550)

Sub-pathway: L-tryptophan from chorismate
Step 2 of 5: Anthranilate phosphoribosyltransferase, gene trpD (LBL_2151), UniProt Q04ZD2, EC 2.4.2.18
  N-(5-phospho-beta-D-ribosyl)anthranilate + diphosphate = 5-phospho-alpha-D-ribose 1-diphosphate + anthranilate [RHEA:11768]
  Cofactors: Mg(2+)
  Function: Catalyzes the transfer of the phosphoribosyl group of 5-phosphorylribose-1-pyrophosphate (PRPP) to anthranilate to yield N-(5'-phosphoribosyl)-anthranilate (PRA).
  Evidence for the pathway: by sequence model
Step 3 of 5: N-(5'-phosphoribosyl)anthranilate isomerase, gene trpF (LBL_1418), UniProt Q051T8, EC 5.3.1.24
  N-(5-phospho-beta-D-ribosyl)anthranilate = 1-(2-carboxyphenylamino)-1-deoxy-D-ribulose 5-phosphate [RHEA:21540]
  Evidence for the pathway: by sequence model
Step 5 of 5: Tryptophan synthase alpha chain, gene trpA (LBL_0929), UniProt Q053M5, EC 4.2.1.20
  (1S,2R)-1-C-(indol-3-yl)glycerol 3-phosphate + L-serine = D-glyceraldehyde 3-phosphate + L-tryptophan + H2O [RHEA:10532]
  Function: The alpha subunit is responsible for the aldol cleavage of indoleglycerol phosphate to indole and glyceraldehyde 3-phosphate.
  Evidence for the pathway: by sequence model
Step 5 of 5: Tryptophan synthase beta chain, gene trpB (LBL_0928), UniProt Q053M6, EC 4.2.1.20
  (1S,2R)-1-C-(indol-3-yl)glycerol 3-phosphate + L-serine = D-glyceraldehyde 3-phosphate + L-tryptophan + H2O [RHEA:10532]
  Cofactors: pyridoxal 5'-phosphate
  Evidence for the pathway: by sequence model

Pathway: L-tryptophan biosynthesis (amino-acid biosynthesis) in Leptospira borgpetersenii serovar Hardjo-bovis (strain L550).
